Relations of Homo sapiens WNT1 in Comparative Toxicogenomics Database, through Pathway Commons
Pathway Commons computed the links between genes from records about chemicals. Many just mean that two genes share a chemical or a treatment in the cited papers.

WNT1 changes the state of GSK3B [PMID 10421629, 17318175, 17529994, 17569865, 18339531, 19107203 and 5 more]; MTOR [PMID 30171970].
WNT1 controls expression of ATG5 [PMID 30171970]; AXIN1 [PMID 30171970]; BAX [PMID 30171970]; BCL2 [PMID 30171970]; BECN1 [PMID 30171970]; CCND1 [PMID 30171970]; CRTC2 [PMID 30171970]; CTNNB1 [PMID 30171970]; DVL2 [PMID 30171970]; FZD1 [PMID 30171970]; FZD4 [PMID 30171970]; LEF1 [PMID 30171970]; MTOR [PMID 30171970]; MYC [PMID 30171970]; TCF7L1 [PMID 30171970].
WNT1 has its expression controlled by AGT.
WNT1 is affected by CGP 52608 [PMID 28238834]; Glucose [PMID 29163160]; L-ascorbic acid 2-phosphate [PMID 35738543]; N-acetyl-L-cysteine [PMID 28343033]; Resveratrol [PMID 23557933]; S-(1,2-dichlorovinyl)-L-cysteine [PMID 35811015]; arsenite(3-) [PMID 23974009]; benzo[a]pyrene [PMID 27901495]; bis(2-ethylhexyl) phthalate [PMID 31163220]; cadmium atom [PMID 36321828]; cadmium dichloride [PMID 12634122]; copper(II) sulfate [PMID 19549813]; delta-tocotrienol [PMID 21453743]; dexamethasone [PMID 35738543]; dichromium trioxide [PMID 12634122]; diethanolamine [PMID 35812078]; dimethylarsinic acid [PMID 23192986]; glycerol 2-phosphate [PMID 35738543]; hydralazine [PMID 17183730]; lead diacetate [PMID 12634122]; lead nitrate [PMID 35738543]; linalool [PMID 19922762]; lipopolysaccharide [PMID 35811015]; lithium chloride [PMID 28343033]; losartan [PMID 28578904].
WNT1 is affected by methylarsonic acid [PMID 23192986]; niclosamide [PMID 35115509]; ochratoxin A [PMID 32617660]; reactive oxygen species [PMID 24489904]; sodium arsenite [PMID 12634122, 23192986]; tebuconazole [PMID 30458266]; valproic acid [PMID 17183730, 24849673].
WNT1 is in a complex with RORA.